Text mining of the figure suggests these Homo sapiens genes: NFX1, MT-CO2, SRC, BRCA1

Caption: Schematic diagram represent the Putative mechanism of HPV in breast carcinogenesis. (A) Interaction of E6 with E6-AP leads to the degradation of p53 resulting in increased cellular proliferation eventually transforming into immortalized mammary epithelial cells (MEC). (B) E6 linked with hTERT can mediate immortalization of MEC through inactivation of p14ARF-p53 pathway (V) E6 could increase the mammary cell proliferation through up regulation of Cox2. This occurs due to E6 mediated degradation of NFX1 resulting in p105 down regulation and stabilizing NF-κβ which can now activate transcription of COX2. (D) E6/E7 interaction with HER2 results in its activation. HER2 in-turn activates c-Src which leads to the phoshorylation of beta-catenin at its C-terminal end as a result of which beta-catenin translocates to nucleus and activates different proliferation associated genes. (E) E6/E7 inhibits the function of BRCA1 resulting in restoration of expression of ER. High expression of ER leads to increased proliferation of mammary cell due to modulation of different proliferation associated genes.
Paper: Human papilloma virus (HPV) profiles in breast cancer: future management. Md. Saimul Islam, et al. Ann Transl Med. 2020 May;8(10):650. PMC7290605, F4
Pathway figure: Schematic diagram represent the Putative mechanism of HPV in breast carcinogenesis
